emb-13 (WB:WBGene00001267)
GO-CAM causal activity model. Organism: Caenorhabditis elegans.

Annotated activities:
- WBGene00001267 acts causally upstream of or within embryonic morphogenesis [PMID 6683689]